Ligand: zorifertinib
Type: synthetic organic, approved drug

Targets:
epidermal growth factor receptor [EGFR] (inhibitor, inhibition; pIC50 8.1; human; PMID 26313252)
epidermal growth factor receptor [EGFR] (inhibitor, inhibition; pIC50 9.5; human; PMID 26313252)
Kv11.1 [KCNH2] (inhibitor, inhibition; pIC50 4.9; human; PMID 26313252)